Pathway figure: Hypoxia as a Modulator of Inflammation and Immune Response in Cancer
Paper: Hypoxia as a Modulator of Inflammation and Immune Response in Cancer. Rosa A. Castillo-Rodríguez, et al. Cancers (Basel). 2022 May;14(9):2291. PMC9099524, F5
Text mining of the figure suggests these Homo sapiens genes: MT-CO2, IL1B, TRAF6, TAB2, TAB1, STAT3, VHL, EGF, SRC
Text mining of the figure suggests these Mus musculus genes: Hif1a, Hif3a, mt-Co2, Traf6, Tab2, Tab1, Stat3, Vhl, Egf, Src, Myc, Ifna

Caption: Intercommunication between HIF, NF-κB, and STAT pathways during hypoxia. Hypoxia induces NF-κB activity through CaMK2 and the presence of TAK and IKK, leading to the sumoylation of IκBα. TNF-α also increases HIF-1α levels through the NF-κB pathway. Hypoxia through HIF-1α also induces phosphorylation of the inhibitory IκBα for its degradation and thus activation of NF-κB. Moreover, hypoxia inactivates the PHD hydroxylation over IKKβ, which conducts IKKβ to degradation; instead, IKKβ phosphorylates IκBα to finally activate NF-κB. STAT3 induces HIF-1α expression and avoids its degradation, even independently of hypoxia, inducing gene transcription. STAT3 and HIF-1α interact and recruit coactivators to induce gene transcription, including VEGF. Hypoxia induces the expression of Src, which leads to STAT3 activation and, in consequence, HIF-1α stabilization. Akt is also activated by STAT3, and as feedback, induces HIF-1α expression. miR17 and miR20a inhibit differentiation and STAT3 activation. However, HIF-1α inhibits these miRNAs and avoids their effects (see more details in the main text).
